Regulated entity: COL5A2
Type: protein
Organism: Homo sapiens
Identifier: P05997
Protein name: Collagen alpha-2(V) chain

Curated causal relations that act on it:
- BMP1 (Bone morphogenetic protein 1) up-regulates the activity of COL5A2 by cleavage at Glu1253 (SEVKMDAeFRHDSGY).
  Evidence (PMID 11741999; Homo sapiens, HEK-293-EBNA cell): BMP-1 Can Efficiently Cleave Pro-α1(V) N-propeptides and Pro-α2(V) C-propeptides and Less Efficiently Cleave Pro-α1(V) C-propeptides in Vitro. BMP-1 efficiently cleaves pro-α2(V) C-propeptides at a single site between residues 1250 (Glu) and 1251 (Asp).